Organism: Homo sapiens

Steps, following the curated links (steps without a link are placed after those that make their inputs):

1. OAS1 binds viral dsRNA
Equation: OAS1 + OAS1 ligand => OAS1:OAS1 ligand
Compartment: cytosol
Human oligoadenylate synthetase 1 (OAS1) recognizes double-stranded RNA (dsRNA) typically produced by viral infections. The X-ray crystal structure of human OAS1 bound to a model 18-bp dsRNA duplex revealed that dsRNA binding allosterically drives a functionally essential structural reorganization within human OAS1 that narrows the adenosine triphosphate (ATP)-binding cleft and repositions a catalytic residue to complete its active site (Donovan J et al. 2013). Once stimulated by dsRNA, OAS1 uses ATP to synthesize a series of 5'-triphosphorylated 2'-5'-linked oligoadenylates containing 2 to greater than 5 adenylyl residues. The 5'-triphosphorylated 2'-5’-linked triadenylate (i.e., ppp5’A2’p5’A2’p5’A) is typically the most abundant active species (Kerr IM & Brown RE 1978).
Where:
  OAS1 ligand = any of WNV dsRNA intermediate form, Dengue virus dsRNA intermediate form, TBEV dsRNA intermediate form
  OAS1:OAS1 ligand = complex of OAS1, OAS1 ligand
Evidence (PubMed): 23319625, 272640
Followed by: step 2

2. OAS1 oligomerizes
Equation: 4 OAS1:OAS1 ligand => OAS1 tetramer:OAS1 ligand
Compartment: cytosol
The tetramerization of 2'-5'-oligoadenylate synthetase OAS1 is required for enzymatic activity (Ghosh A et al. 1997).
Where:
  OAS1 tetramer:OAS1 ligand = complex of 4 OAS1:OAS1 ligand
Evidence (PubMed): 9407111
Followed by: step 3

3. OAS1 produces oligoadenylates
Equation: 3 ATP => 2 PPi + 2'-5' oligoadenylate
Compartment: cytosol
Catalyst: OAS1 tetramer:OAS1 ligand, 2'-5'-oligoadenylate synthetase activity (EC 2.7.7.84)
Oligoadenylate synthetase 1 (OAS1) produces the second messenger 5’-triphosphorylated 2'-5'-oligoadenylate (2-5A), which limits viral propagation through the activation of the enzyme RNase L (reviewed by Silverman RH 2007; Hornung V et al. 2014). OAS1 produces 2-5A from ATP by transferring an AMP unit from the AMP donor substrate (ATP) to the 2′-hydroxyl group of an AMP acceptor substrate, ATP or a preformed 2-5A oligomer (Lohofener J et al. 2015). This produces a 2-5A dimer (ppp5'A(2'-5')A) or an elongated 2-5A oligomer (ppp5'A((2'-5')A)n), as well as one molecule of pyrophosphate (PPi) for each AMP residue added (Lohofener J et al. 2015). Structural studies showed that RNA-induced conformational rearrangement in OAS1 positions the active site residues D75, D77, and D148 compactly for coordination of two Mg2+ ions and for binding of ATP (Donovan J et al. 2013). The assembly of this critical active-site structure of OAS1 provides the gate that couples binding of dsRNA to the production and downstream functions of 2-5A, enabling OAS1 to function as a sensor of double-stranded RNA (dsRNA) (Donovan J et al. 2013).
Evidence (PubMed): 23319625, 25892109, 25033909, 17804500
Followed by: step 9

4. OAS2 binds viral dsRNA
Equation: OAS2 + hRSV A dsRNA intermediate form => OAS2:OAS2 ligand
Compartment: cytosol
The human oligoadenylate synthetase 2 (OAS2) is activated by double-stranded RNA (dsRNA) (Hovanessian AG et al. 1988; Behera AK et al. 2002; Kristiansen H et al. 2011).
Where:
  hRSV A dsRNA intermediate form = complex of Replicated hRSV A genomic (-)ssRNA (KT992094), hRSV A antigenomic (+)ssRNA (KT992094)
  OAS2:OAS2 ligand = complex of OAS2, hRSV A dsRNA intermediate form
Evidence (PubMed): 11980899, 9880569, 21142819, 11986302, 3350819
Follows, from another pathway: Formation of hRSV A dsRNA intermediate form
Followed by: step 5

5. OAS2 dimerizes
Equation: 2 OAS2:OAS2 ligand => OAS2:OAS2 ligand dimer
Compartment: cytosol
Gel filtration experiments using extracts from IFN-treated human HeLa and Daudi cells showed that 2',5'-oligoadenylate (2-5A) synthetase (OAS2, p69) exists as a dimer of 160 kDa (Marie I et al. 1990). Biochemical and mutational studies demonstrated that dimerization of OAS2 protein is required for its enzyme activity (Sarkar SN et al. 1999). Further, photo affinity cross-linking and peptide mapping to study the substrate binding sites in OAS2 have suggested that OAS2 is active only as a dimer because it catalyzes the joining of the acceptor substrate bound to one subunit to the donor substrate bound to the other subunit (Sarkar SN et al. 2002).
Where:
  OAS2:OAS2 ligand dimer = complex of 2 OAS2:OAS2 ligand
Evidence (PubMed): 2211721, 10464285, 11986302, 9407111
Followed by: step 6

6. OAS2 produces oligoadenylates
Equation: 3 ATP => 2 PPi + 2'-5' oligoadenylate
Compartment: cytosol
Catalyst: OAS2:OAS2 ligand dimer, 2'-5'-oligoadenylate synthetase activity (EC 2.7.7.84)
2'-5'-oligoadenylate synthetase 2 (OAS2) polymerizes ATP into 5'-triphosphorylated, 2'-5'-linked oligoadenylate (2-5A) (Hovanessian AG et al. 1988; Sarkar SN et al. 1999, 2002). 2-5A molecules are recognized by ribonuclease L (RNase L) (Han Y et al. 2014; Huang H et al. 2014). Activated RNase L cleaves viral and cellular RNA resulting in the inhibition of viral replication (Silverman RH 2007).
Evidence (PubMed): 24578532, 17804500, 10464285, 11986302, 3350819, 24462203
Followed by: step 9

7. OAS3 binds viral dsRNA
Equation: OAS3 + OAS3 ligand => OAS3:OAS3 ligand
Compartment: cytosol
Viral dsRNA-activated oligoadenylate synthetase 3 (OAS3) exhibits a strong preference for long dsRNA. A study that included the crystal structure of the N-terminal enzymatically inactive 2'-5' oligoadenylate synthetase domain of human OAS3 (hOAS3.DI) in complex with 19-bp dsRNA indicated that this domain I (DI) subunit has high affinity for the binding of long (>50 bp) dsRNA, which then is presented to the enzymatically active C-terminal domain III (DIII) of OAS3 that produces 5’-triphosphorylated 2'-5' olgoadenylates from ATP (Donovan J et al. 2015). OAS3 was reported to be the major antiviral human OAS isoform (Li Y et al. 2016).
Where:
  OAS3 ligand = any of Dengue virus dsRNA intermediate form, WNV dsRNA intermediate form, FLUAV dsRNA Stranded, Sindbis virus dsRNA intermediate form
  OAS3:OAS3 ligand = complex of OAS3, OAS3 ligand
Evidence (PubMed): 26858407, 25775560
Followed by: step 8

8. OAS3 produces oligoadenylates
Equation: 3 ATP => 2 PPi + 2'-5' oligoadenylate
Compartment: cytosol
Catalyst: OAS3:OAS3 ligand, 2'-5'-oligoadenylate synthetase activity (EC 2.7.7.84)
2'-5'-oligoadenylate synthetase 3 (OAS3) is a template-independent nucleotidyl transferase that, once activated by double-stranded RNA in the cytosol, produces second messenger molecules 5'-triphosphorylated 2′,5′-linked oligoadenylates (2-5A). OAS3 was reported to produce preferentially dimeric 2-5A (Rebouillat D et al. 1999). However recent reports showed that OAS3 is able to synthesize 2',5'-oligoadenylates of sufficient length (the triadenylate and longer) to activate RNase L and thus limit viral propagation (Ibsen MS et al. 2014; Li Y et al. 2016).
Evidence (PubMed): 26858407, 25275129, 9880533
Followed by: step 9

9. RNASEL binds 2'-5' oligoadenylate
Equation: 2 RNASEL:FLNA + 2'-5' oligoadenylate => 2 FLNA + RNASEL:2'-5' oligoadenylate
Compartment: cytosol
Inhibited by: ABCE1 | PDE12 | Protein VP3
Ribonuclease L (RNASEL) gene encodes an ankyrin (ANK) repeat domain containing dual endoribonuclease-pseudokinase RNase L that functions in the interferon (IFN) antiviral response (Wreschner DH et al. 1982; Zhou A et al.1993; Hassel BA et al. 1993; Huang H et al. 2014; Han Y et al. 2014). Upon activation by viral double-stranded RNA, 5'-triphosphorylated 2'-5'-linked oligoadenylates (2-5A) are synthesized by one of several 2'-5' oligoadenylate synthetases (OAS). The 2-5A binds to monomeric, inactive RNase L causing it to dimerize through the ANK domains (Dong B & Silverman RH 1995; Tanaka N et al. 2004, 2005; Han Y et al., 2012). Activated RNase L cleaves single-stranded viral and cellular RNA, predominantly after UpU and UpA dinucleotides (Floyd-Smith G et al. 1981; Wreschner DH et al. 1981). The triadenylate form of 2-5A is the minimal active molecule, however, longer 2',5'-oligoadenylates retain the ability to activate RNase L (Dong B et al. 1994).
RNase L possesses nine ankyrin repeats (the 9th being incomplete) in the N-terminus, and pseudokinase and nuclease domains in the C-terminus, which is also termed the kinase-extension nuclease (KEN) domain (Hassel BA et al. 1993; Tanaka N et al. 2004; Han Y et al. 2014; Huang H et al. 2014). The monomeric RNase L lacks nucleolytic activity, however, deletion of ankyrin repeats caused constitutive, albeit reduced, ribonuclease activity (Dong B et al. 1997). Crystal structure data indicate that 2-5A binds to the second and fourth ankyrin repeats and the pseudokinase domain (Tanaka N et al. 2004; Huang H et al. 2014; Han Y et al. 2014). These interactions, in conjunction with binding between the pseudokinase domains of the two protomers, mediate dimerization and enzymatic activation within minutes (Huang H et al. 2014; Han Y et al. 2012, 2014). Once active, RNase L cleaves ssRNA, including cellular mRNA and rRNA as well as microbial RNAs. In uninfected cells RNase L interacts with the actin-binding protein filamin A (FLNA) to modulate the actin cytoskeleton and inhibit virus entry into cells (Malathi K et al. 2014; Ezelle HJ et al. 2016). Upon infection and activation of its enzymatic activity by 2-5A, RNase L dissociates from FLNA to mediate its antiviral signaling (Malathi K et al. 2014; Ezelle HJ et al. 2016).
Where:
  RNASEL:FLNA = complex of RNASEL, FLNA
  RNASEL:2'-5' oligoadenylate = complex of 2 RNASEL, 2'-5' oligoadenylate
Evidence (PubMed): 24578532, 6162102, 23084743, 7514601, 6284502, 7688298, 17150764, 7680958, 24462203, 7876164, 9268370, 15385955, 26760998, 6165080, 25352621
Followed by: step 10, step 11

10. RNASEL cleaves viral ssRNA
Equation: FLUAV UpN-ssRNA => RNA fragment with 2'-3' cyclic phosphate
Compartment: cytosol
Catalyst: RNASEL:2'-5' oligoadenylate, RNA endonuclease activity
Ribonuclease L (RNase L) is an ankyrin (ANK) repeat domain containing dual endoribonuclease-pseudokinase which is encoded by RNASEL gene (Wreschner DH et al. 1982; Zhou A et al.1993; Hassel BA et al. 1993; Huang H et al. 2014; Han Y et al. 2014). Activated RNase L forms a homodimer (Dong B & Silverman RH 1995) which cleaves within single-stranded regions of different RNA substrates, predominantly after UpAp and UpUp dinucleotides, leaving 2',3'-cyclic phosphoryl and 5'-hydroxyl groups at the termini of the RNA cleavage products (Wreschner DH et al. 1981; Floyd-Smith G et al. 1981; Han Y et al. 2012; Cooper DA et al. 2014). The antiviral effect of RNase L occurs through a combination of effects and depends on the virus and cell type. This includes cleavage of viral genomic ssRNA that prevents viral replication (Cooper DA et al. 2015), cleavage of viral mRNA that inhibits viral protein synthesis, and cleavage of cellular RNA such as mRNA and rRNA that is required for viral replication (Wreschner DH et al. 1981; Silverman RH et al.1983; Brennan-Laun SE et al. 2014; Cooper DA et al. 2014). RNase L induces apoptosis to eliminate virus-infected cells and autophagy to limit viral infections in some circumstances (Zhou A et al. 1997; Castelli JC et al. 1997; Chakrabarti A et al. 2012). Depending on the cell type and basal levels of RNase L, viral and cellular RNA cleavage products induce signaling to the IFN beta gene through RIG-I and/or MDA5 and MAVS (Malathi K et al. 2007; Banerjee S et al. 2014).
Evidence (PubMed): 6162102, 23084743, 24570368, 24500209, 25540362, 9351818, 7876164, 17653195, 22875977, 6164990, 6190010, 9294150, 24697205, 6165080

11. RNASEL cleaves cellular ssRNA
Equation: ssRNA => RNA fragment with 2'-3' cyclic phosphate
Compartment: cytosol
Catalyst: RNASEL:2'-5' oligoadenylate, RNA endonuclease activity
Ribonuclease L (RNase L) is an ankyrin (ANK) repeat domain containing dual endoribonuclease-pseudokinase which is encoded by RNASEL gene (Wreschner DH et al. 1982; Zhou A et al.1993; Hassel BA et al. 1993; Huang H et al. 2014; Han Y et al. 2014). Activated RNase L forms a homodimer (Dong B & Silverman RH 1995) which cleaves within single-stranded regions of different RNA substrates, predominantly after UpAp and UpUp dinucleotides, leaving 2',3'-cyclic phosphoryl and 5'-hydroxyl groups at the termini of the RNA cleavage products (Wreschner DH et al. 1981; Floyd-Smith G et al. 1981; Han Y et al. 2012; Cooper DA et al. 2014). The antiviral function of RNase L extends beyond direct cleavage of viral RNA and includes also cleavage of cellular RNA such as mRNA and rRNA that is required for viral replication (Wreschner DH et al. 1981; Silverman RH et al.1983; Brennan-Laun SE et al. 2014; Cooper DA et al. 2014). RNase L induces apoptosis to eliminate virus-infected cells and autophagy to limit viral infections in some circumstances (Zhou A et al. 1997; Castelli JC et al. 1997; Chakrabarti A et al. 2012). Depending on the cell type and basal levels of RNase L, viral and cellular RNA cleavage products induce signaling to the IFN beta gene through RIG-I and/or MDA5 and MAVS (Malathi K et al. 2007; Banerjee S etl al. 2014).
Evidence (PubMed): 6162102, 23084743, 24570368, 24500209, 9351818, 7876164, 17653195, 22875977, 6164990, 6190010, 9294150, 24697205, 6165080

12. Viral 2',5'-PDE cleaves 2'-5' oligoadenylates
Equation: H2O + 2'-5' oligoadenylate => AMP + ATP + H+
Compartment: cytosol
Catalyst: Protein VP3, poly(A)-specific ribonuclease activity (EC 3.1.13.4)
Viral infection produces dsRNA that activates the 2'-5' oligoadenylate synthetase (OAS) to synthesize 5'-triphosphorylated 2'-5'-linked oligoadenylate from ATP. The 2'-5'-linked oligoadenylate with a chemical structure of ppp5'A(2'p5'A)n contain 2 to greater than 5 adenylyl residues (n>2) and are commonly referred to as 2-5A (Kerr IM & Brown RE 1978). The 2-5As bind latent ribonuclease L (RNase L) which in human is encoded by RNASEL gene. RNase L oligomerizes into an active complex capable of cleaving viral ssRNA and cellular ssRNA to inhibit viral replication and spread (Silverman RH 2007; Malathi K et al. 2007; Chakrabarti A et al. 2015). Viruses have developed diverse strategies to escape the host antiviral effects. Several viruses, including some coronaviruses and rotaviruses, encode structurally related 2H phosphoesterases with two conserved His-x-Ser/Thr motifs in their catalytic sites. The NS4b protein of Middle East respiratory syndrome coronavirus (MERS-CoV), the protein VP3 of rotavirus A (RVA), the non-structural 2 (NS2) protein of human respiratory coronavirus HCoV-OC43 and its homologue ns2 protein of mouse hepatitis virus (MHV) possess enzymatic 2′,5-phosphodiesterase (PDE) activity that is capable of antagonizing RNase L and thus countering a potent host antiviral response in mammals (Mazumder R et al., 2002; Zhao L et al. 2012; Zhang R et al. 2013; Silverman RH & Weiss SR 2014; Ogden KM et al. 2015; Sui B et al. 2016; Thornbrough JM et al. 2016; Goldstein SA et al. 2017). The viral 2',5'-PDEs are phylogenetically related to the cellular 2',5'-PDE, a kinase anchoring protein 7 (AKAP7) (Mazumder R et al., 2002; Gold MG et al. 2008; Ogden KM et al. 2015; Brandmann T & Jinek M 2015). Murine AKAP7 was found to cleave the phosphodiester bonds of 2-5A in vitro with rates similar to its viral homologues, ns2 of MHV and VP3 of RVA (Gusho E et al. 2014). Murine AKAP7 (full length and central domain) also effectively degraded 2-5A in intact pIC-transfected human ovarian carcinoma Hey1B cells (Gusho E et al. 2014). The proviral effect of murine AKAP7 required cytoplasmic localization of the PDE domain of AKAP7, whereas full-length AKAP7 was observed only in nuclei. Further studies are needed to identify the subcellular compartment of 2′,5′-PDE activity of AKAP7.
The Reactome event shows a cleavage of 2-5A by RVA protein VP3 as an example of viral 2',5'-PDE activity that antagonizes dsRNA signaling to RNase L.
Evidence (PubMed): 25878106, 24905202, 25816776, 26757803, 17804500, 18082768, 23878220, 22704621, 17653195, 27025250, 28003490, 24987090, 272640, 25758703, 12466548

13. PDE12 cleaves 2'-5' oligoadenylates
Equation: H2O + 2'-5' oligoadenylate => AMP + ATP + H+
Compartment: cytosol
Catalyst: PDE12, poly(A)-specific ribonuclease activity (EC 3.1.13.4)
Viral infection produces dsRNA that activates OAS isozymes to synthesize 5'-triphosphorylated 2'-5'-linked oligoadenylate (2-5A). Latent ribonuclease L (RNase L) binds 2-5A and oligomerizes into an active complex capable of cleaving ssRNA into retinoic acid-inducible gene-I (RIG-I) and nucleotide-binding oligomerization domain, leucine rich repeat and pyrin domain containing 3 (NLRP3) inflammasome-activating small RNAs (Malathi K et al. 2007; Chakrabarti A et al. 2015). Activation of RNase L can be attenuated by 2′-phosphodiesterase (PDE12)- mediated degradation of 2-5A. PDE12 is an endonuclease/exonuclease/phosphatase family member of deadenylases with both 3’,5’- and 2’,5’-phosphodiesterase activities. PDE12 localizes to the mitochondrial matrix and, in addition to degrading 2-5A, removes poly(A) tails from some mitochondrial mRNAs (Kubota K et al. 2004; Poulsen JB et al. 2011; Rorbach J et al. 2011; Silverman RH & Weiss SR 2014; Wood ER et al. 2015). The 2H phosphoesterase, AKAP7, is an unrelated nuclear enzyme that also degrades 2-5A (Gusho E et al. 2014). Several viruses, including some coronaviruses and rotaviruses, encode structurally related 2H phosphoesterases (each with two conserved histidine motifs) that degrade 2-5A and antagonize RNase L mediated antiviral activity (Zhao L et al. 2012; Zhang R et al. 2013; Silverman RH & Weiss SR 2014; Ogden KM et al. 2015; Sui B et al. 2016; Thornbrough JM et al. 2016; Goldstein SA et al. 2017).
Evidence (PubMed): 25878106, 24905202, 26055709, 25816776, 26757803, 22704621, 23878220, 17653195, 27025250, 28003490, 15231837, 24987090, 21245038, 21666256

14. OASL binds DDX58
Equation: DDX58 (RIGI) + OASL => OASL:DDX58
Compartment: cytosol
Interferon-dependent antiviral mechanisms trigger activation of 5'-triphosphorylated 2'-5'oligoadenylate synthetase (OAS) proteins which bind double-stranded RNA and catalyze the synthesis of 5'-triphosphorylated 2'-5' oligoadenylates from ATP (Kristiansen et al. 2011). The p59 protein encoded by the OAS-like (OASL) gene is an atypical member of the OAS family in the sense that it lacks the characteristic 2'-5' oligoadenylate synthetase activity (Hartmann et al. 1998; Rebouillat et al. 1998). Furthermore, OASL contains two tandem ubiquitin-like domains (UBL) in the C-terminus, which are absent in other OAS proteins (Hartmann et al. 1998; Rebouillat et al. 1998). OASL is rapidly induced by virus infection via interferon regulatory factor 3 (IRF3) as well as by IFN signaling and has been shown to have antiviral activities, which requires the UBL domain (Melchjorsen et al. 2009; Sarkar and Sen 2004; Marques et al. 2008; Schoggins et al. 2011). OASL is thought to interact with and enhance RIG1 (DDX58) signaling through its C-terminal ubiquitin-like domain (UBL) by mimicking polyubiquitin (Zhu J et al. 2014). Loss of OASL expression reduced DDX58 signaling and enhanced virus replication in human cells. Conversely, OASL expression suppressed replication of a number of viruses in a DDX58-dependent manner and enhanced DDX58-mediated IFN induction (Zhu J et al. 2014).
Where:
  OASL:DDX58 = complex of DDX58 (RIGI), OASL
Evidence (PubMed): 24931123, 15464592, 9826176, 21142819, 9722630, 19203244, 18931074, 21478870

15. ABCE1 binds RNASEL
Equation: RNASEL + ABCE1 => ABCE1:RNASEL
Compartment: cytosol
ATP-binding cassette sub-family E member 1 (ABCE1, aka RNase L inhibitor, RLI) is a member of the ATP-binding cassette transporters which express in the cytoplasm and the nuclear membrane. ABCE1 is induced during viral infections (Bisbal C et al. 1995; Martinand C et al. 1998, 1999). ABCE1 (RLI) was shown to associate with RNase L inhibiting the endoribonuclease activity of RNase L, thus antagonising the anti-viral effect of the IFN-regulated 2'-5' oligoadenylate/RNase L pathway (Bisbal C et al. 1995; Martinand C et al. 1998, 1999). Furthermore, overexpression or knockdown of ABCE1 (RLI) has inhibitory or promoting effects on the binding of RNase L to 2'-5' oligoadenylates, rRNA cleavage, destabilization of mitochondrial mRNA, antiviral activity, and antitumor activity (Martinand C et al. 1998, 1999; Le Roy F et al. 2001; Malathi K et al. 2004; Huang B et al. 2014; Tian Y et al. 2016). Aside from its role as an RNase-L inhibitor, ABCE1 is believed to be involved in translation termination and ribosome recycling (Dong J et al. 2004; Chen ZQ et al. 2006; Khoshnevis S et al. 2010).
Where:
  ABCE1:RNASEL = complex of RNASEL, ABCE1
Evidence (PubMed): 16421098, 25070080, 15604285, 9847332, 11265282, 27314749, 15277527, 11585831, 7539425, 20062004, 9660177

Genes (9): ABCE1, FLNA, OAS1, OAS2, OAS3, OASL, PDE12, RIGI, RNASEL
Human respiratory syncytial virus A genes: KT992094
Human rotavirus strain P genes: VP3

These steps make up the pathway: OAS antiviral response
Reactome R-HSA-8983711; GO: defense response to virus (GO:0051607)

Parent pathway: Antiviral mechanism by IFN-stimulated genes

The human oligoadenylate synthetase (OAS) family consists of four proteins whose production is stimulated by interferon, OAS1, OAS2, OAS3, and OASL. The first three members have the 2'-5'-oligoadenylate synthetase activity for which the family is named (Sadler AJ & Williams BR 2008), whereas OASL is devoid of this activity despite sharing significant sequence similarity with the other OAS proteins (Zhu J et al. 2015). OAS1, 2, and 3 are activated by double-stranded RNA to synthesize 5'-triphosphorylated 2'-5'-oligoadenylates (2-5A) from ATP (Kerr IM & Brown RE 1978). The 2-5A serve as chemically unique second messengers that induce regulated RNA decay by activating ribonuclease L (RNase L), thus mediating antiviral innate immunity (Zhou A et al. 1993; Lin RJ et al. 2009; Huang H et al. 2014; Han Y et al. 2014). RNase L has also been implicated in antibacterial innate immunity (Li XL et al. 2008). RNase L cleaves single-stranded RNA (ssRNA) in U-rich sequences, typically after UU or UA dinucleotides leaving a 5'-OH and 2',3'-cyclic phosphate (Floyd-Smith G et al. 1981; Wreschner DH et al.1981; Cooper DA et al. 2014).
Some OAS proteins have additional or alternative antiviral functions that are independent of RNase L activity (Perelygin AA et al., 2002; Kristiansen H et al. 2011). The precise mechanisms of RNase L-independent OAS antiviral activities remain to be fully elucidated.
Evidence (PubMed): 6162102, 24578532, 24500209, 19075243, 17150764, 7680958, 25676874, 24462203, 18575461, 19923450, 21142819, 12080145, 272640, 6165080